One subsystem of iCHOv1_DG44, a genome-scale metabolic model of Cricetulus griseus: 4 reactions and 2 genes.
The model file names no subsystems; reactions are grouped by the subsystem or pathway that their identifiers have in BiGG, VMH, KEGG or MetaCyc, so a group may be only a fragment of its pathway.

1. Superoxide dismutase, EC 1.15.1.1
   2 H+ + 2 Superoxide anion -> Hydrogen peroxide + O2  (cytosol)
   Genes: Sod1

2. Superoxide dismutase, nuclear, EC 1.15.1.1
   2 H+ + 2 Superoxide anion -> Hydrogen peroxide + O2  (nucleus)
   Genes: Sod1

3. Superoxide dismutase, peroxisome, EC 1.15.1.1
   2 H+ + 2 Superoxide anion -> Hydrogen peroxide + O2  (peroxisome/glyoxysome)
   Genes: Sod1

4. Superoxide dismutase, EC 1.15.1.1
   2 H+ + 2 Superoxide anion -> Hydrogen peroxide + O2  (mitochondria)
   Genes: Sod2

Subsystem: ROS Detoxification